Reaction: Glutaminyl-Histidyl-Histidine [side 1] = Glutaminyl-Histidyl-Histidine [side 2]
Mass and charge balanced. Transport between compartments.
Compounds:
- Glutaminyl-Histidyl-Histidine (MNXM744706; biggM:glnhishis), C17H24N8O5, charge 0, SMILES NC(=O)CC[C@@H](N)C(=O)N[C@@H](CC1=CNC=N1)C(=O)N[C@H](CC1=CNC=N1)C(=O)O

The same reaction in each source database:
- BiGG: Glutaminyl-Histidyl-Histidine [model boundary] = Glutaminyl-Histidyl-Histidine [extracellular]

Names: Exchange of GlnHisHis

Source identifiers: BiGG EX_glnhishis_e
MetaNetX MNXR156768
